Adenosine/exchange in an organism that the file does not name
Subsystem of OptFlux repository model iBif452, a genome-scale metabolic model of an organism that the file does not name. It holds 1 reaction.

Boundary reactions, boundary, closed by default: Adenosine_C10H13N5O4.